Organisms with evidence: Homo sapiens, Escherichia coli str. K-12 substr. MG1655, Saccharomyces cerevisiae, Arabidopsis thaliana, Azotobacter vinelandii, Haloarcula marismortui, Helicobacter pylori SS1, Mycobacterium tuberculosis H37Rv, Chlorobium limicola, Methylobacillus flagellatus, Leuconostoc mesenteroides
Source: MetaCyc

Steps:
1. NAD+ + ATP => H+ + NADP+ + ADP (EC 2.7.1.M29, 2.7.1.23)
   enzyme: NAD kinase [Homo sapiens], encoded by NADK (O95544); located in cytosol
   enzyme: NAD kinase [Escherichia coli], encoded by nadK (b2615); cofactors: Mg2+; inhibited by NADPH (allosteric), NADH (allosteric); located in cytosol
   enzyme: NAD kinase, gene not recorded (protein NADK1 subunit)
   enzyme: NAD(+) kinase [Saccharomyces cerevisiae], encoded by YEF1 (YEL041W); activated by Ca2+, Co2+, Mn2+, Mg2+; inhibited by mercuric chloride, Zn2+, Li+, Fe2+, Cu2+, Na+
   enzyme: NAD(+) kinase [Saccharomyces cerevisiae], encoded by UTR1 (YJR049C); activated by Mn2+, Zn2+, Mg2+; inhibited by mercuric chloride, NADPH, p-chloromercuribenzoate
   enzyme: NAD(+) kinase [Saccharomyces cerevisiae], encoded by POS5 (YPL188W)
   enzyme: NAD kinase, gene not recorded; inhibited by trifluoperazine, EDTA
   enzyme: NAD kinase [Arabidopsis thaliana], encoded by NADK1, NADK2
2. acetaldehyde + NADP+ + H2O => acetate + NADPH + 2 H+ (EC 1.2.1.4)
   enzyme: acetaldehyde dehydrogenase [Escherichia coli], encoded by aldB (b3588); cofactors: Mg2+; located in cytosol
   enzyme: acetaldehyde:NADP+ oxidoreductase [Saccharomyces cerevisiae], encoded by ALD6 (YPL061W); located in cytosol
3. D-threo-isocitrate + NADP+ <=> 2-oxoglutarate + CO2 + NADPH (EC 1.1.1.42)
   enzyme: NADP+-dependent isocitrate dehydrogenase [Arabidopsis thaliana], encoded by cICDH (At1g65930)
   enzyme: isocitrate dehydrogenase [Homo sapiens], encoded by IDH2 (P48735), IDH1 (O75874)
   enzyme: isocitrate dehydrogenase [Azotobacter vinelandii], encoded by icd (P16100)
   enzyme: isocitrate dehydrogenase [Haloarcula marismortui], encoded by icd (Q5UXA4)
   enzyme: isocitrate dehydrogenase [Helicobacter pylori], encoded by icd (B2ZP83)
   enzyme: isocitrate dehydrogenase [Escherichia coli], encoded by icd (b1136); cofactors: Mn2+; inhibited by 3-oxalomalate (competitive), oxaloacetate (competitive), glyoxylate (competitive), phenylglyoxal, phosphoenolpyruvate (allosteric); located in cytosol
   enzyme: NADP-dependent isocitrate dehydrogenase [Saccharomyces cerevisiae], encoded by IDP2 (YLR174W); inhibited by 2-oxoglutarate (competitive)
   enzyme: isocitrate dehydrogenase [Mycobacterium tuberculosis], encoded by icd1 (Rv3339c); cofactors: Zn2+, Mg2+
   enzyme: isocitrate dehydrogenase [Chlorobium limicola], encoded by idh (Q8L0X8); cofactors: NADPH; inhibited by oxaloacetate (competitive)
   follows step 1
4. D-glucopyranose 6-phosphate + NADP+ => 6-phospho D-glucono-1,5-lactone + NADPH + H+ (EC 1.1.1.49)
   enzyme: glucose-6-phosphate dehydrogenase [Methylobacillus flagellatus], encoded by zwf (Q9L9P7); inhibited by ATP, D-ribulose 5-phosphate
   enzyme: glucose-6-phosphate dehydrogenase [Saccharomyces cerevisiae], encoded by ZWF1 (YNL241C)
   enzyme: NADP+-dependent glucose-6-phosphate dehydrogenase [Escherichia coli], encoded by zwf (b1852); inhibited by NADPH (competitive); located in cytosol
   enzyme: glucose-6-phosphate 1-dehydrogenase [Leuconostoc mesenteroides], encoded by zwf (P11411); inhibited by pyridoxal 5'-phosphate (competitive), 1-fluoro-2,4-dinitrobenzene
   enzyme: glucose-6-phosphate 1-dehydrogenase [Homo sapiens], encoded by G6PD (P11413)
   follows step 1
5. NADH + ATP => H+ + NADPH + ADP (EC 2.7.1.M29, 2.7.1.86)
   enzyme: NADH kinase [Saccharomyces cerevisiae], encoded by UTR1 (YJR049C); activated by Mn2+, Mg2+, Zn2+; inhibited by NADPH, mercuric chloride, p-chloromercuribenzoate
   enzyme: NADH kinase [Saccharomyces cerevisiae], encoded by POS5 (YPL188W)
   enzyme: NADH kinase, gene not recorded (protein NADK3 subunit); inhibited by p-chloromercuribenzoate
   enzyme: NADH kinase, gene not recorded (protein NADK1 subunit)
   enzyme: NADH kinase [Saccharomyces cerevisiae], encoded by YEF1 (YEL041W); activated by Mg2+, Co2+, Ca2+, Mn2+; inhibited by Cu2+, mercuric chloride, Zn2+, Li+, Fe2+, Na+
   enzyme: NADH kinase [Arabidopsis thaliana], encoded by NADK3, NADK1

Genes (20): NADK, nadK, YEF1, UTR1, POS5, NADK1, NADK2, aldB, ALD6, cICDH, IDH2, icd, IDH1, IDP2, icd1, idh, zwf, ZWF1, G6PD, NADK3

Pathway name: cytosolic NADPH production (yeast)

Identifier: PWY-7268
Pathway class: NAD Metabolism
Part of: superpathway of NAD/NADP-NADH/NADPH interconversion (yeast)
Linked pathways: NAD+ -> NAD de novo biosynthesis II (from tryptophan)
Expected taxonomic range: Fungi
